One subsystem of Haiman2020 Functional enzyme states in the E.coli glycolytic proteome metabolic model (BioModels MODEL2012150003), a genome-scale metabolic model of Escherichia coli: 5 reactions and 1 gene.

1. PYK11
   E_PYK1 + ADP <=> E_PYK1_c_adp  (cytosol)
   Genes: b1854

2. PYK13
   E_PYK1_c_adp + Phosphoenolpyruvate <=> E_PYK1_c_pep_adp  (cytosol)
   Genes: b1854

3. PYK15
   E_PYK1_c_pep_adp <=> E_PYK1_c_pyr_atp  (cytosol)
   Genes: b1854

4. PYK14
   E_PYK1_c_pyr_atp <=> E_PYK1_c_atp + Pyruvate  (cytosol)
   Genes: b1854

5. PYK12
   E_PYK1_c_atp <=> ATP + E_PYK1  (cytosol)
   Genes: b1854

Subsystem: PYK1 enzyme module reactions